Curated chemical-gene interactions, Comparative Toxicogenomics Database (part 3 of 10)
Organism: Danio rerio

- Alendronate inhibits the reaction [the compound results in decreased expression of CTSK mRNA] (PMID 38442791)
- pinoresinol diglucoside inhibits the reaction [the compound results in decreased expression of CTSK mRNA] (PMID 38442791)
- the compound inhibits the reaction [RX3 gene mutant form affects the expression of CTSO mRNA] (PMID 27941970)
- the compound inhibits the reaction [RX3 gene mutant form affects the expression of CTSS2.2 mRNA] (PMID 27941970)
- the compound inhibits the reaction [RX3 gene mutant form affects the expression of CTU2 mRNA] (PMID 27941970)
- the compound inhibits the reaction [RX3 gene mutant form affects the expression of CUL1B mRNA] (PMID 27941970)
- the compound inhibits the reaction [RX3 gene mutant form affects the expression of CUX1B mRNA] (PMID 27941970)
- the compound inhibits the reaction [RX3 gene mutant form affects the expression of CXADR mRNA] (PMID 27941970)
- the compound inhibits the reaction [RX3 gene mutant form affects the expression of CXCL12A mRNA] (PMID 27941970)
- the compound inhibits the reaction [RX3 gene mutant form affects the expression of CXXC5A mRNA] (PMID 27941970)
- the compound inhibits the reaction [RX3 gene mutant form affects the expression of CYB5R2 mRNA] (PMID 27941970)
- the compound inhibits the reaction [RX3 gene mutant form affects the expression of CYB5R3 mRNA] (PMID 27941970)
- the compound inhibits the reaction [RX3 gene mutant form affects the expression of CYCSB mRNA] (PMID 27941970)
- the compound inhibits the reaction [RX3 gene mutant form affects the expression of CYLD mRNA] (PMID 27941970)
- the compound inhibits the reaction [RX3 gene mutant form affects the expression of CYLD2 mRNA] (PMID 27941970)
- the compound inhibits the reaction [RX3 gene mutant form affects the expression of CYP20A1 mRNA] (PMID 27941970)
- the compound inhibits the reaction [RX3 gene mutant form affects the expression of CYP27A1.1 mRNA] (PMID 27941970)
- the compound inhibits the reaction [RX3 gene mutant form affects the expression of CYP2K6 mRNA] (PMID 27941970)
- the compound inhibits the reaction [RX3 gene mutant form affects the expression of CYP2R1 mRNA] (PMID 27941970)
- the compound inhibits the reaction [RX3 gene mutant form affects the expression of CYP3C1 mRNA] (PMID 27941970)
- the compound inhibits the reaction [RX3 gene mutant form affects the expression of CYP46A1.3 mRNA] (PMID 27941970)
- the compound inhibits the reaction [RX3 gene mutant form affects the expression of CYP4T8 mRNA] (PMID 27941970)
- the compound inhibits the reaction [RX3 gene mutant form affects the expression of CYP51 mRNA] (PMID 27941970)
- the compound inhibits the reaction [RX3 gene mutant form affects the expression of CYP7A1 mRNA] (PMID 27941970)
- the compound inhibits the reaction [RX3 gene mutant form affects the expression of CYTH2 mRNA] (PMID 27941970)
- the compound inhibits the reaction [RX3 gene mutant form affects the expression of DACHA mRNA] (PMID 27941970)
- the compound inhibits the reaction [RX3 gene mutant form affects the expression of DACHC mRNA] (PMID 27941970)
- the compound inhibits the reaction [RX3 gene mutant form affects the expression of DACHD mRNA] (PMID 27941970)
- the compound inhibits the reaction [RX3 gene mutant form affects the expression of DAGLA mRNA] (PMID 27941970)
- the compound inhibits the reaction [RX3 gene mutant form affects the expression of DAO.2 mRNA] (PMID 27941970)
- the compound inhibits the reaction [RX3 gene mutant form affects the expression of DAPK1 mRNA] (PMID 27941970)
- the compound inhibits the reaction [RX3 gene mutant form affects the expression of DBNLA mRNA] (PMID 27941970)
- the compound inhibits the reaction [RX3 gene mutant form affects the expression of DBT mRNA] (PMID 27941970)
- the compound inhibits the reaction [RX3 gene mutant form affects the expression of DCAF11 mRNA] (PMID 27941970)
- the compound inhibits the reaction [RX3 gene mutant form affects the expression of DCAF12 mRNA] (PMID 27941970)
- the compound inhibits the reaction [RX3 gene mutant form affects the expression of DCAF13 mRNA] (PMID 27941970)
- the compound inhibits the reaction [RX3 gene mutant form affects the expression of DCLK2A mRNA] (PMID 27941970)
- the compound inhibits the reaction [RX3 gene mutant form affects the expression of DCLRE1A mRNA] (PMID 27941970)
- the compound inhibits the reaction [RX3 gene mutant form affects the expression of DCLRE1B mRNA] (PMID 27941970)
- the compound inhibits the reaction [RX3 gene mutant form affects the expression of DCLRE1C mRNA] (PMID 27941970)
- the compound inhibits the reaction [RX3 gene mutant form affects the expression of DCTN1B mRNA] (PMID 27941970)
- the compound inhibits the reaction [RX3 gene mutant form affects the expression of DCTPP1 mRNA] (PMID 27941970)
- the compound inhibits the reaction [RX3 gene mutant form affects the expression of DCUN1D3 mRNA] (PMID 27941970)
- the compound inhibits the reaction [RX3 gene mutant form affects the expression of DDC mRNA] (PMID 27941970)
- the compound inhibits the reaction [RX3 gene mutant form affects the expression of DDHD1A mRNA] (PMID 27941970)
- the compound inhibits the reaction [RX3 gene mutant form affects the expression of DDHD1B mRNA] (PMID 27941970)
- the compound inhibits the reaction [RX3 gene mutant form affects the expression of DDIT3 mRNA] (PMID 27941970)
- the compound inhibits the reaction [RX3 gene mutant form affects the expression of DDT mRNA] (PMID 27941970)
- the compound inhibits the reaction [RX3 gene mutant form affects the expression of DDX56 mRNA] (PMID 27941970)
- the compound inhibits the reaction [RX3 gene mutant form affects the expression of DEAF1 mRNA] (PMID 27941970)
- the compound inhibits the reaction [RX3 gene mutant form affects the expression of DECR2 mRNA] (PMID 27941970)
- the compound inhibits the reaction [RX3 gene mutant form affects the expression of DEF8 mRNA] (PMID 27941970)
- the compound inhibits the reaction [RX3 gene mutant form affects the expression of DEGS2 mRNA] (PMID 27941970)
- the compound inhibits the reaction [RX3 gene mutant form affects the expression of DENND3A mRNA] (PMID 27941970)
- the compound inhibits the reaction [RX3 gene mutant form affects the expression of DEPTOR mRNA] (PMID 27941970)
- the compound inhibits the reaction [RX3 gene mutant form affects the expression of DERA mRNA] (PMID 27941970)
- the compound inhibits the reaction [RX3 gene mutant form affects the expression of DERL1 mRNA] (PMID 27941970)
- the compound inhibits the reaction [RX3 gene mutant form affects the expression of DERL2 mRNA] (PMID 27941970)
- the compound inhibits the reaction [RX3 gene mutant form affects the expression of DGAT1A mRNA] (PMID 27941970)
- the compound inhibits the reaction [RX3 gene mutant form affects the expression of DGAT1B mRNA] (PMID 27941970)
- the compound inhibits the reaction [RX3 gene mutant form affects the expression of DGAT2 mRNA] (PMID 27941970)
- the compound inhibits the reaction [RX3 gene mutant form affects the expression of DHCR24 mRNA] (PMID 27941970)
- the compound inhibits the reaction [RX3 gene mutant form affects the expression of DHCR7 mRNA] (PMID 27941970)
- the compound inhibits the reaction [RX3 gene mutant form affects the expression of DHDH.1 mRNA] (PMID 27941970)
- the compound inhibits the reaction [RX3 gene mutant form affects the expression of DHRS11A mRNA] (PMID 27941970)
- the compound inhibits the reaction [RX3 gene mutant form affects the expression of DHRS11B.1 mRNA] (PMID 27941970)
- the compound inhibits the reaction [RX3 gene mutant form affects the expression of DHRS13A.2 mRNA] (PMID 27941970)
- the compound inhibits the reaction [RX3 gene mutant form affects the expression of DHRS13B.1 mRNA] (PMID 27941970)
- the compound inhibits the reaction [RX3 gene mutant form affects the expression of DHRS7CB mRNA] (PMID 27941970)
- the compound inhibits the reaction [RX3 gene mutant form affects the expression of DHX33 mRNA] (PMID 27941970)
- the compound inhibits the reaction [RX3 gene mutant form affects the expression of DHX38 mRNA] (PMID 27941970)
- the compound inhibits the reaction [RX3 gene mutant form affects the expression of DIABLOA mRNA] (PMID 27941970)
- the compound inhibits the reaction [RX3 gene mutant form affects the expression of DICER1 mRNA] (PMID 27941970)
- the compound inhibits the reaction [RX3 gene mutant form affects the expression of DIMT1L mRNA] (PMID 27941970)
- the compound inhibits the reaction [RX3 gene mutant form affects the expression of DIS3 mRNA] (PMID 27941970)
- the compound inhibits the reaction [RX3 gene mutant form affects the expression of DKC1 mRNA] (PMID 27941970)
- the compound inhibits the reaction [RX3 gene mutant form affects the expression of DLD mRNA] (PMID 27941970)
- the compound inhibits the reaction [RX3 gene mutant form affects the expression of DLG5A mRNA] (PMID 27941970)
- the compound inhibits the reaction [RX3 gene mutant form affects the expression of DLL4 mRNA] (PMID 27941970)
- the compound inhibits the reaction [RX3 gene mutant form affects the expression of DLX3B mRNA] (PMID 27941970)
- the compound inhibits the reaction [RX3 gene mutant form affects the expression of DLX6A mRNA] (PMID 27941970)
- the compound inhibits the reaction [RX3 gene mutant form affects the expression of DMGDH mRNA] (PMID 27941970)
- the compound inhibits the reaction [RX3 gene mutant form affects the expression of DNAJC16L mRNA] (PMID 27941970)
- the compound inhibits the reaction [RX3 gene mutant form affects the expression of DNAJC2 mRNA] (PMID 27941970)
- the compound inhibits the reaction [RX3 gene mutant form affects the expression of DNAJC25 mRNA] (PMID 27941970)
- the compound inhibits the reaction [RX3 gene mutant form affects the expression of DNAJC3A mRNA] (PMID 27941970)
- the compound inhibits the reaction [RX3 gene mutant form affects the expression of DNAJC5GA mRNA] (PMID 27941970)
- the compound inhibits the reaction [RX3 gene mutant form affects the expression of DNAJC5GB mRNA] (PMID 27941970)
- the compound inhibits the reaction [RX3 gene mutant form affects the expression of DNASE1L4.2 mRNA] (PMID 27941970)
- the compound inhibits the reaction [RX3 gene mutant form affects the expression of DNER mRNA] (PMID 27941970)
- the compound inhibits the reaction [RX3 gene mutant form affects the expression of DNMBP mRNA] (PMID 27941970)
- the compound inhibits the reaction [RX3 gene mutant form affects the expression of DNTTIP2 mRNA] (PMID 27941970)
- the compound inhibits the reaction [RX3 gene mutant form affects the expression of DOCK10 mRNA] (PMID 27941970)
- the compound inhibits the reaction [RX3 gene mutant form affects the expression of DOHH mRNA] (PMID 27941970)
- the compound inhibits the reaction [RX3 gene mutant form affects the expression of DOK7 mRNA] (PMID 27941970)
- the compound inhibits the reaction [RX3 gene mutant form affects the expression of DPCD mRNA] (PMID 27941970)
- the compound inhibits the reaction [RX3 gene mutant form affects the expression of DPH1 mRNA] (PMID 27941970)
- the compound inhibits the reaction [RX3 gene mutant form affects the expression of DPH2 mRNA] (PMID 27941970)
- the compound inhibits the reaction [RX3 gene mutant form affects the expression of DPM3 mRNA] (PMID 27941970)
- the compound inhibits the reaction [RX3 gene mutant form affects the expression of DPP9 mRNA] (PMID 27941970)
- the compound inhibits the reaction [RX3 gene mutant form affects the expression of DPYDB mRNA] (PMID 27941970)
- the compound inhibits the reaction [RX3 gene mutant form affects the expression of DROSHA mRNA] (PMID 27941970)
- the compound inhibits the reaction [RX3 gene mutant form affects the expression of DSCAML1 mRNA] (PMID 27941970)
- the compound inhibits the reaction [RX3 gene mutant form affects the expression of DST mRNA] (PMID 27941970)
- the compound inhibits the reaction [RX3 gene mutant form affects the expression of DTNA mRNA] (PMID 27941970)
- the compound inhibits the reaction [RX3 gene mutant form affects the expression of DTYMK mRNA] (PMID 27941970)
- the compound inhibits the reaction [RX3 gene mutant form affects the expression of DUB mRNA] (PMID 27941970)
- the compound inhibits the reaction [RX3 gene mutant form affects the expression of DUS3L mRNA] (PMID 27941970)
- the compound inhibits the reaction [RX3 gene mutant form affects the expression of DUSP11 mRNA] (PMID 27941970)
- the compound inhibits the reaction [RX3 gene mutant form affects the expression of DUSP23B mRNA] (PMID 27941970)
- the compound inhibits the reaction [RX3 gene mutant form affects the expression of DUSP6 mRNA] (PMID 27941970)
- the compound inhibits the reaction [RX3 gene mutant form affects the expression of DUT mRNA] (PMID 27941970)
- the compound inhibits the reaction [RX3 gene mutant form affects the expression of DYNC1I2A mRNA] (PMID 27941970)
- the compound inhibits the reaction [RX3 gene mutant form affects the expression of DYNLL1 mRNA] (PMID 27941970)
- the compound inhibits the reaction [RX3 gene mutant form affects the expression of DYNLL2B mRNA] (PMID 27941970)
- the compound inhibits the reaction [RX3 gene mutant form affects the expression of DYRK1AB mRNA] (PMID 27941970)
- the compound inhibits the reaction [RX3 gene mutant form affects the expression of EBAG9 mRNA] (PMID 27941970)
- the compound inhibits the reaction [RX3 gene mutant form affects the expression of EBF1A mRNA] (PMID 27941970)
- the compound inhibits the reaction [RX3 gene mutant form affects the expression of EBI3 mRNA] (PMID 27941970)
- the compound inhibits the reaction [RX3 gene mutant form affects the expression of EBNA1BP2 mRNA] (PMID 27941970)
- the compound inhibits the reaction [RX3 gene mutant form affects the expression of ECE1 mRNA] (PMID 27941970)
- the compound inhibits the reaction [RX3 gene mutant form affects the expression of ECH1 mRNA] (PMID 27941970)
- the compound inhibits the reaction [RX3 gene mutant form affects the expression of ECHDC2 mRNA] (PMID 27941970)
- the compound inhibits the reaction [RX3 gene mutant form affects the expression of ECI2 mRNA] (PMID 27941970)
- the compound inhibits the reaction [RX3 gene mutant form affects the expression of ECM1B mRNA] (PMID 27941970)
- the compound inhibits the reaction [RX3 gene mutant form affects the expression of ECRG4A mRNA] (PMID 27941970)
- the compound inhibits the reaction [RX3 gene mutant form affects the expression of EDNRBA mRNA] (PMID 27941970)
- the compound inhibits the reaction [RX3 gene mutant form affects the expression of EEF1E1 mRNA] (PMID 27941970)
- the compound inhibits the reaction [RX3 gene mutant form affects the expression of EEF1G mRNA] (PMID 27941970)
- the compound inhibits the reaction [RX3 gene mutant form affects the expression of EEF2A.1 mRNA] (PMID 27941970)
- the compound inhibits the reaction [RX3 gene mutant form affects the expression of EFHD2 mRNA] (PMID 27941970)
- the compound inhibits the reaction [RX3 gene mutant form affects the expression of EFNA1B mRNA] (PMID 27941970)
- the compound inhibits the reaction [RX3 gene mutant form affects the expression of EFNA2A mRNA] (PMID 27941970)
- the compound inhibits the reaction [RX3 gene mutant form affects the expression of EFNB1 mRNA] (PMID 27941970)
- the compound inhibits the reaction [RX3 gene mutant form affects the expression of EFNB3B mRNA] (PMID 27941970)
- the compound inhibits the reaction [RX3 gene mutant form affects the expression of EGFL6 mRNA] (PMID 27941970)
- the compound inhibits the reaction [RX3 gene mutant form affects the expression of EGR1 mRNA] (PMID 27941970)
- the compound inhibits the reaction [RX3 gene mutant form affects the expression of EGR3 mRNA] (PMID 27941970)
- the compound inhibits the reaction [RX3 gene mutant form affects the expression of EHBP1L1A mRNA] (PMID 27941970)
- the compound inhibits the reaction [RX3 gene mutant form affects the expression of EHD1A mRNA] (PMID 27941970)
- the compound inhibits the reaction [RX3 gene mutant form affects the expression of EHHADH mRNA] (PMID 27941970)
- the compound inhibits the reaction [RX3 gene mutant form affects the expression of EHMT1B mRNA] (PMID 27941970)
- the compound inhibits the reaction [RX3 gene mutant form affects the expression of EIF1B mRNA] (PMID 27941970)
- the compound inhibits the reaction [RX3 gene mutant form affects the expression of EIF2B3 mRNA] (PMID 27941970)
- the compound inhibits the reaction [RX3 gene mutant form affects the expression of EIF3EA mRNA] (PMID 27941970)
- the compound inhibits the reaction [RX3 gene mutant form affects the expression of EIF3F mRNA] (PMID 27941970)
- the compound inhibits the reaction [RX3 gene mutant form affects the expression of EIF3S6IP mRNA] (PMID 27941970)
- the compound inhibits the reaction [RX3 gene mutant form affects the expression of EIF4A1B mRNA] (PMID 27941970)
- the compound inhibits the reaction [RX3 gene mutant form affects the expression of EIF4A2 mRNA] (PMID 27941970)
- the compound inhibits the reaction [RX3 gene mutant form affects the expression of EIF4E2 mRNA] (PMID 27941970)
- the compound inhibits the reaction [RX3 gene mutant form affects the expression of EIF4E3 mRNA] (PMID 27941970)
- the compound inhibits the reaction [RX3 gene mutant form affects the expression of EIF4EBP1 mRNA] (PMID 27941970)
- the compound inhibits the reaction [RX3 gene mutant form affects the expression of EIF4ENIF1 mRNA] (PMID 27941970)
- the compound inhibits the reaction [RX3 gene mutant form affects the expression of EIF5A mRNA] (PMID 27941970)
- the compound inhibits the reaction [RX3 gene mutant form affects the expression of EK1 mRNA] (PMID 27941970)
- the compound inhibits the reaction [RX3 gene mutant form affects the expression of ELAVL3 mRNA] (PMID 27941970)
- the compound inhibits the reaction [RX3 gene mutant form affects the expression of ELK1 mRNA] (PMID 27941970)
- the compound inhibits the reaction [RX3 gene mutant form affects the expression of ELK3 mRNA] (PMID 27941970)
- the compound inhibits the reaction [RX3 gene mutant form affects the expression of ELOF1 mRNA] (PMID 27941970)
- the compound inhibits the reaction [RX3 gene mutant form affects the expression of ELOVL1B mRNA] (PMID 27941970)
- the compound inhibits the reaction [RX3 gene mutant form affects the expression of ELOVL2 mRNA] (PMID 27941970)
- the compound inhibits the reaction [RX3 gene mutant form affects the expression of ELOVL5 mRNA] (PMID 27941970)
- the compound inhibits the reaction [RX3 gene mutant form affects the expression of ELOVL6L mRNA] (PMID 27941970)
- the compound inhibits the reaction [RX3 gene mutant form affects the expression of ELOVL7A mRNA] (PMID 27941970)
- the compound inhibits the reaction [RX3 gene mutant form affects the expression of ELP1 mRNA] (PMID 27941970)
- the compound inhibits the reaction [RX3 gene mutant form affects the expression of ELP2 mRNA] (PMID 27941970)
- the compound inhibits the reaction [RX3 gene mutant form affects the expression of EMC1 mRNA] (PMID 27941970)
- the compound inhibits the reaction [RX3 gene mutant form affects the expression of EMD mRNA] (PMID 27941970)
- the compound inhibits the reaction [RX3 gene mutant form affects the expression of EMG1 mRNA] (PMID 27941970)
- the compound inhibits the reaction [RX3 gene mutant form affects the expression of EML6 mRNA] (PMID 27941970)
- the compound inhibits the reaction [RX3 gene mutant form affects the expression of EMP1 mRNA] (PMID 27941970)
- the compound inhibits the reaction [RX3 gene mutant form affects the expression of ENC1 mRNA] (PMID 27941970)
- the compound inhibits the reaction [RX3 gene mutant form affects the expression of ENDOG mRNA] (PMID 27941970)
- the compound inhibits the reaction [RX3 gene mutant form affects the expression of ENO1A mRNA] (PMID 27941970)
- the compound inhibits the reaction [RX3 gene mutant form affects the expression of ENO1B mRNA] (PMID 27941970)
- the compound inhibits the reaction [RX3 gene mutant form affects the expression of ENOPH1 mRNA] (PMID 27941970)
- the compound inhibits the reaction [RX3 gene mutant form affects the expression of ENTPD1 mRNA] (PMID 27941970)
- the compound inhibits the reaction [RX3 gene mutant form affects the expression of ENTPD6 mRNA] (PMID 27941970)
- the compound inhibits the reaction [RX3 gene mutant form affects the expression of EPB41L3A mRNA] (PMID 27941970)
- the compound inhibits the reaction [RX3 gene mutant form affects the expression of EPCAM mRNA] (PMID 27941970)
- the compound inhibits the reaction [RX3 gene mutant form affects the expression of EPDL1 mRNA] (PMID 27941970)
- the compound inhibits the reaction [RX3 gene mutant form affects the expression of EPHA4L mRNA] (PMID 27941970)
- the compound inhibits the reaction [RX3 gene mutant form affects the expression of EPHA8 mRNA] (PMID 27941970)
- the compound inhibits the reaction [RX3 gene mutant form affects the expression of EPHB2B mRNA] (PMID 27941970)
- the compound inhibits the reaction [RX3 gene mutant form affects the expression of EPHB4B mRNA] (PMID 27941970)
- the compound inhibits the reaction [RX3 gene mutant form affects the expression of EPHX1 mRNA] (PMID 27941970)
- the compound inhibits the reaction [RX3 gene mutant form affects the expression of EPHX2 mRNA] (PMID 27941970)
- the compound inhibits the reaction [RX3 gene mutant form affects the expression of EPHX5 mRNA] (PMID 27941970)
- the compound inhibits the reaction [RX3 gene mutant form affects the expression of EPN3A mRNA] (PMID 27941970)
- the compound inhibits the reaction [RX3 gene mutant form affects the expression of EPRS1 mRNA] (PMID 27941970)
- the compound inhibits the reaction [RX3 gene mutant form affects the expression of ERAL1 mRNA] (PMID 27941970)
- the compound inhibits the reaction [RX3 gene mutant form affects the expression of ERBB2 mRNA] (PMID 27941970)
- the compound inhibits the reaction [RX3 gene mutant form affects the expression of ERBB3A mRNA] (PMID 27941970)
- the compound inhibits the reaction [RX3 gene mutant form affects the expression of ERCC6L mRNA] (PMID 27941970)
- the compound inhibits the reaction [RX3 gene mutant form affects the expression of ERLIN1 mRNA] (PMID 27941970)
- the compound inhibits the reaction [RX3 gene mutant form affects the expression of ERN1 mRNA] (PMID 27941970)
- the compound inhibits the reaction [RX3 gene mutant form affects the expression of ERN2 mRNA] (PMID 27941970)
- the compound inhibits the reaction [RX3 gene mutant form affects the expression of ERP27 mRNA] (PMID 27941970)
- the compound inhibits the reaction [RX3 gene mutant form affects the expression of ERRFI1A mRNA] (PMID 27941970)
- the compound inhibits the reaction [RX3 gene mutant form affects the expression of ESRRA mRNA] (PMID 27941970)
- the compound inhibits the reaction [RX3 gene mutant form affects the expression of ESS2 mRNA] (PMID 27941970)
- the compound inhibits the reaction [RX3 gene mutant form affects the expression of ESYT1B mRNA] (PMID 27941970)
- the compound inhibits the reaction [RX3 gene mutant form affects the expression of ESYT2A mRNA] (PMID 27941970)
- the compound inhibits the reaction [RX3 gene mutant form affects the expression of ETF1B mRNA] (PMID 27941970)
- the compound inhibits the reaction [RX3 gene mutant form affects the expression of ETHE1 mRNA] (PMID 27941970)
- the compound inhibits the reaction [RX3 gene mutant form affects the expression of ETNPPL mRNA] (PMID 27941970)
- the compound inhibits the reaction [RX3 gene mutant form affects the expression of ETV5B mRNA] (PMID 27941970)
- the compound inhibits the reaction [RX3 gene mutant form affects the expression of EVLA mRNA] (PMID 27941970)
- the compound inhibits the reaction [RX3 gene mutant form affects the expression of EWSR1B mRNA] (PMID 27941970)
- the compound inhibits the reaction [RX3 gene mutant form affects the expression of EXD3 mRNA] (PMID 27941970)
- the compound inhibits the reaction [RX3 gene mutant form affects the expression of EXOC3L4 mRNA] (PMID 27941970)
- the compound inhibits the reaction [RX3 gene mutant form affects the expression of EXOSC10 mRNA] (PMID 27941970)
- the compound inhibits the reaction [RX3 gene mutant form affects the expression of EYA4 mRNA] (PMID 27941970)
- the compound inhibits the reaction [RX3 gene mutant form affects the expression of F2 mRNA] (PMID 27941970)
- the compound inhibits the reaction [RX3 gene mutant form affects the expression of F7 mRNA] (PMID 27941970)
- the compound inhibits the reaction [RX3 gene mutant form affects the expression of FABP2 mRNA] (PMID 27941970)
- the compound inhibits the reaction [RX3 gene mutant form affects the expression of FABP3 mRNA] (PMID 27941970)
- the compound inhibits the reaction [RX3 gene mutant form affects the expression of FABP7A mRNA] (PMID 27941970)
- the compound inhibits the reaction [RX3 gene mutant form affects the expression of FADS2 mRNA] (PMID 27941970)
- the compound inhibits the reaction [RX3 gene mutant form affects the expression of FAF2 mRNA] (PMID 27941970)
- the compound inhibits the reaction [RX3 gene mutant form affects the expression of FAHD2A mRNA] (PMID 27941970)
- the compound inhibits the reaction [RX3 gene mutant form affects the expression of FAM110B mRNA] (PMID 27941970)
- the compound inhibits the reaction [RX3 gene mutant form affects the expression of FAM114A1 mRNA] (PMID 27941970)
- the compound inhibits the reaction [RX3 gene mutant form affects the expression of FAM118B mRNA] (PMID 27941970)
- the compound inhibits the reaction [RX3 gene mutant form affects the expression of FAM135B mRNA] (PMID 27941970)
- the compound inhibits the reaction [RX3 gene mutant form affects the expression of FAM149B1 mRNA] (PMID 27941970)
- the compound inhibits the reaction [RX3 gene mutant form affects the expression of FAM162A mRNA] (PMID 27941970)
- the compound inhibits the reaction [RX3 gene mutant form affects the expression of FAM184A mRNA] (PMID 27941970)
- the compound inhibits the reaction [RX3 gene mutant form affects the expression of FAM184B mRNA] (PMID 27941970)
- the compound inhibits the reaction [RX3 gene mutant form affects the expression of FAM20CA mRNA] (PMID 27941970)
- the compound inhibits the reaction [RX3 gene mutant form affects the expression of FAM210AB mRNA] (PMID 27941970)
- the compound inhibits the reaction [RX3 gene mutant form affects the expression of FAM219AB mRNA] (PMID 27941970)
- the compound inhibits the reaction [RX3 gene mutant form affects the expression of FAM222A mRNA] (PMID 27941970)
- the compound inhibits the reaction [RX3 gene mutant form affects the expression of FAM43B mRNA] (PMID 27941970)
- the compound inhibits the reaction [RX3 gene mutant form affects the expression of FAM49AL mRNA] (PMID 27941970)
- the compound inhibits the reaction [RX3 gene mutant form affects the expression of FAM65B mRNA] (PMID 27941970)
- the compound inhibits the reaction [RX3 gene mutant form affects the expression of FAM83HB mRNA] (PMID 27941970)
- the compound inhibits the reaction [RX3 gene mutant form affects the expression of FANCG mRNA] (PMID 27941970)
- the compound inhibits the reaction [RX3 gene mutant form affects the expression of FANCI mRNA] (PMID 27941970)
- the compound inhibits the reaction [RX3 gene mutant form affects the expression of FASTK mRNA] (PMID 27941970)
- the compound inhibits the reaction [RX3 gene mutant form affects the expression of FAT1A mRNA] (PMID 27941970)
- the compound inhibits the reaction [RX3 gene mutant form affects the expression of FAT4 mRNA] (PMID 27941970)
- the compound inhibits the reaction [RX3 gene mutant form affects the expression of FAUB mRNA] (PMID 27941970)
- the compound inhibits the reaction [RX3 gene mutant form affects the expression of FBP1B mRNA] (PMID 27941970)
- the compound inhibits the reaction [RX3 gene mutant form affects the expression of FBXL2 mRNA] (PMID 27941970)
- the compound inhibits the reaction [RX3 gene mutant form affects the expression of FBXL4 mRNA] (PMID 27941970)
- the compound inhibits the reaction [RX3 gene mutant form affects the expression of FBXO21 mRNA] (PMID 27941970)
- the compound inhibits the reaction [RX3 gene mutant form affects the expression of FBXO32 mRNA] (PMID 27941970)
- the compound inhibits the reaction [RX3 gene mutant form affects the expression of FBXO40.1 mRNA] (PMID 27941970)
- the compound inhibits the reaction [RX3 gene mutant form affects the expression of FBXW5 mRNA] (PMID 27941970)
- the compound inhibits the reaction [RX3 gene mutant form affects the expression of FDPS mRNA] (PMID 27941970)
- the compound inhibits the reaction [RX3 gene mutant form affects the expression of FDX1 mRNA] (PMID 27941970)
- the compound inhibits the reaction [RX3 gene mutant form affects the expression of FDXR mRNA] (PMID 27941970)
- the compound inhibits the reaction [RX3 gene mutant form affects the expression of FEN1 mRNA] (PMID 27941970)
- the compound inhibits the reaction [RX3 gene mutant form affects the expression of FER mRNA] (PMID 27941970)
- the compound inhibits the reaction [RX3 gene mutant form affects the expression of FETUB mRNA] (PMID 27941970)
- the compound inhibits the reaction [RX3 gene mutant form affects the expression of FGB mRNA] (PMID 27941970)
- the compound inhibits the reaction [RX3 gene mutant form affects the expression of FGD4A mRNA] (PMID 27941970)

Compound: Dexamethasone (MeSH D003907)
